A glycan

## Properties
* Mass: 1854.7 (Cer)
* Composition: (Gal)2 (GalNAc)1 (Glc)1 (Neu5Ac)4 (Cer)1

## Pathways
* Glycosphingolipid biosynthesis - ganglio series (map00604)
* Metabolic pathways (map01100)

## Classification
* Lipids > SP  Sphingolipids > SP06 Acidic glycosphingolipids > SP0601 Gangliosides

Name of this glycan: GQ1c
KEGG glycan G00121
Also called: (Gal)2 (GalNAc)1 (Glc)1 (Neu5Ac)4 (Cer)1
